Med1: innate immunity interactions
Curated in InnateDB. Organism: Mus musculus.

Gata1 physically associates with Med1 (physical association). pull down, PMID 11724781
Gata3 physically associates with Med1 (physical association). pull down, PMID 11724781
Gata4 physically associates with Med1 (physical association). pull down, PMID 11724781
Gata6 physically associates with Med1 (physical association). pull down, PMID 11724781